KDM2A (lysine demethylase 2A)
Homo sapiens, OmniPath curated transcription factor targets

Targets, with the resources that list them (3):
- NANOG (Nanog homeobox): CollecTRI, DoRothEA, TRRUST; PMID 23872478
- EREG (epiregulin): CollecTRI, DoRothEA, ExTRI, TRRUST; PMID 23074094
- SOX2 (SRY-box transcription factor 2): CollecTRI, DoRothEA, TRRUST; PMID 23872478
